Left side:
- oleanolate: CHEBI:82828; formula C30H47O3, charge -1; SMILES CC1(C)CC[C@]2(C(=O)[O-])CC[C@]3(C)C(=CC[C@@H]4[C@@]5(C)CC[C@H](O)C(C)(C)[C@@H]5CC[C@]43C)[C@@H]2C1
- reduced [NADPH--hemoprotein reductase]: GENERIC:11964; reactive part FMNH2 (CHEBI:57618)
- O2 [dioxygen]: CHEBI:15379; formula O2, charge 0; SMILES O=O
Right side:
- augustate: CHEBI:234187; formula C30H47O4, charge -1; SMILES CC1(C)CC[C@]2(C(=O)[O-])CC[C@]3(C)C(=CC[C@@H]4[C@@]5(C)C[C@H](O)[C@H](O)C(C)(C)[C@@H]5CC[C@]43C)[C@@H]2C1
- oxidized [NADPH--hemoprotein reductase]: GENERIC:11965; reactive part FMN (CHEBI:58210)
- H2O [water]: CHEBI:15377; formula H2O, charge 0; SMILES O
- H(+) [hydron]: CHEBI:15378; formula H, charge 1; SMILES [H+]
Reaction SMILES (left to right): [H][C@]12CC=C3[C@]4([H])CC(C)(C)CC[C@]4(C(=O)[O-])CC[C@@]3(C)[C@]1(C)CC[C@@]1([H])C(C)(C)[C@@H](O)CC[C@]21C.CC1=C(C)C=C2C(=C1)NC1=C(NC(=O)NC1=O)N2C[C@H](O)[C@H](O)[C@H](O)COP(=O)([O-])[O-].O=O>>[H][C@]12CC=C3[C@]4([H])CC(C)(C)CC[C@]4(C(=O)[O-])CC[C@@]3(C)[C@]1(C)CC[C@@]1([H])C(C)(C)[C@@H](O)[C@@H](O)C[C@]21C.CC1=C(C)C=C2C(=C1)/N=C1/C(=O)[N-]C(=O)N=C1N2C[C@H](O)[C@H](O)[C@H](O)COP(=O)([O-])[O-].[H]O[H].[H+]
Status: approved, chemically balanced.

Literature: PMID:32424305

These participants make up RHEA:85071: oleanolate + reduced [NADPH--hemoprotein reductase] + O2 = augustate + oxidized [NADPH--hemoprotein reductase] + H2O + H(+)
